Reaction: O2 + 2 Bilirubin <-> 2 H2O + 2 Biliverdin (SABIO-RK)
Pathways: Biosynthesis of secondary metabolites; Porphyrin and chlorophyll metabolism
KEGG Reaction: R02394
MetaNetX Reaction: MNXR147644
Rhea Reaction: 20980
MetaCyc Reaction: BILIRUBIN-OXIDASE-RXN

Bacillus pumilus: bilirubin oxidase (EC 1.3.3.5). Source: Bilirubin oxidase from Bacillus pumilus: a promising enzyme for the elaboration of efficient cathodes in biofuel cells (PMID 22410485).
  Bilirubin + O2 => H2O + Biliverdin; rate law Michaelis-Menten; recombinant; pH 7.2, 37 °C; Km(Bilirubin) 2.2e-05 M, kcat 70 s^-1, concentration(Bilirubin) 2.5e-06 to 0.00015 M
Bacillus sp. HR03: bilirubin oxidase (EC 1.3.3.5), cotA (B9W2C5). Source: Enhancement of catalysis and functional expression of a bacterial laccase by single amino acid replacement (PMID 23707861).
  Bilirubin + O2 => H2O + Biliverdin; cofactor Cu2+; rate law Michaelis-Menten; recombinant; pH 8.4, 22 °C; Km(Bilirubin) 1.2e-06 M
Halobacterium volcanii: bilirubin oxidase (EC 1.3.3.5), lccA (D4GPK6). Source: LccA, an archaeal laccase secreted as a highly stable glycoprotein into the extracellular medium by Haloferax volcanii (PMID 19966030).
  Bilirubin + O2 => Biliverdin + H2O; cofactor Cu2+; rate law Michaelis-Menten; recombinant; pH 8.4, 45 °C; concentration(unknown compound) 0.00061 mg/ml, concentration(Bilirubin) 9e-05 to 0.00054 M, kcat 29 s^-1, kcat/Km(Bilirubin) 1.2e+05 M^-1 s^-1, Km(Bilirubin) 0.000236 M
Lysobacter sp. T-15: laccase (EC 1.10.3.2). Source: A novel laccase with urate oxidation activity from Lysobacter sp. T-15 (PMID 20675295).
  Bilirubin + O2 => H2O + Biliverdin; cofactor Cu2+; rate law Michaelis-Menten; recombinant; pH 7, 37 °C; Vmax 0.0008167 mol s^-1 g^-1, Km(Bilirubin) 1.5e-05 M, Vmax/Km(Bilirubin) 54.45 l g^-1 s^-1, concentration(Bilirubin) 2e-06 to 6.8e-05 M
Rattus norvegicus: bilirubin oxidase (EC 1.3.3.5).
  O2 + Bilirubin => H2O + Biliverdin; rate law Michaelis-Menten; pH 9.1, 37 °C; concentration(Bilirubin) 1.8e-05 to 0.000108 M, Vmax 1.867e-08 mol s^-1 g^-1, Km(Bilirubin) 7.7e-05 M
Rattus norvegicus: bilirubin oxidase (EC 1.3.3.5). Source: Enzymic oxidation of unconjugated bilirubin by rat liver (PMID 3790083).
  O2 + Bilirubin => Biliverdin + H2O; tissue liver; specific enz. activity 7.2e-08 katal g^-1, concentration(Enzyme) 0.43 to 0.86 mg/ml, concentration(Bilirubin) 3.6e-05 M
  O2 + Bilirubin => H2O + Biliverdin; tissue liver; concentration(Bilirubin) 3.6e-05 M, concentration(Enzyme) 0.43 to 0.86 mg/ml, specific enz. activity 8.667e-08 katal g^-1
  Bilirubin + O2 => H2O + Biliverdin; tissue liver; rate law Michaelis-Menten; pH 8.6, 37 °C; concentration(Bilirubin) 3e-05 to 0.0002 M, concentration(unknown compound) 0.43 mg/ml, Vmax 1.522e-07 ± 1.3e-08 mol s^-1 g^-1, Km(Bilirubin) 0.000136 ± 1.9e-05 M
  Bilirubin + O2 => Biliverdin + H2O; tissue liver; concentration(Enzyme) 0.43 to 0.86 mg/ml, concentration(Bilirubin) 3.6e-05 M, specific enz. activity 2.233e-08 ± 1.833e-09 katal g^-1
  O2 + Bilirubin => Biliverdin + H2O; tissue liver; specific enz. activity 2.533e-08 ± 1.5e-09 katal g^-1, concentration(Bilirubin) 3.6e-05 M, concentration(Enzyme) 0.43 to 0.86 mg/ml
Thermobaculum terrenum: bilirubin oxidase (EC 1.3.3.5), Tter_0532 (D1CEU4).
  Bilirubin + O2 => H2O + Biliverdin; cofactor Cu2+; rate law Michaelis-Menten; recombinant; pH 7.5, 70 °C; kcat/Km(Bilirubin) 60 ± 30 M^-1 s^-1, concentration(Bilirubin) 0 to 0.005 M, Km(Bilirubin) 0.009477 ± 0.002598 M, kcat 0.57 ± 0.12 s^-1